Pathway: siroheme biosynthesis
Organism: Escherichia coli O7:K1 (strain IAI39 / ExPEC)

Class: Porphyrin-containing compound metabolism

Sub-pathway: precorrin-2 from uroporphyrinogen III
Step 1 of 1: Siroheme synthase, gene cysG (ECIAI39_3852), UniProt B7NMD7, EC 2.1.1.107, 1.3.1.76, 4.99.1.4
  uroporphyrinogen III + 2 S-adenosyl-L-methionine = precorrin-2 + 2 S-adenosyl-L-homocysteine + H(+) [RHEA:32459]
  precorrin-2 + NAD(+) = sirohydrochlorin + NADH + 2 H(+) [RHEA:15613]
  siroheme + 2 H(+) = sirohydrochlorin + Fe(2+) [RHEA:24360]
  Function: Multifunctional enzyme that catalyzes the SAM-dependent methylations of uroporphyrinogen III at position C-2 and C-7 to form precorrin-2 via precorrin-1. Then it catalyzes the NAD-dependent ring dehydrogenation of precorrin-2 to yield sirohydrochlorin. Finally, it catalyzes the ferrochelation of sirohydrochlorin to yield siroheme.
  Evidence for the pathway: by sequence model

Sub-pathway: sirohydrochlorin from precorrin-2
Step 1 of 1: Siroheme synthase, gene cysG (ECIAI39_3852), UniProt B7NMD7, EC 2.1.1.107, 1.3.1.76, 4.99.1.4
  uroporphyrinogen III + 2 S-adenosyl-L-methionine = precorrin-2 + 2 S-adenosyl-L-homocysteine + H(+) [RHEA:32459]
  precorrin-2 + NAD(+) = sirohydrochlorin + NADH + 2 H(+) [RHEA:15613]
  siroheme + 2 H(+) = sirohydrochlorin + Fe(2+) [RHEA:24360]
  Function: Multifunctional enzyme that catalyzes the SAM-dependent methylations of uroporphyrinogen III at position C-2 and C-7 to form precorrin-2 via precorrin-1. Then it catalyzes the NAD-dependent ring dehydrogenation of precorrin-2 to yield sirohydrochlorin. Finally, it catalyzes the ferrochelation of sirohydrochlorin to yield siroheme.
  Evidence for the pathway: by sequence model

Sub-pathway: siroheme from sirohydrochlorin
Step 1 of 1: Siroheme synthase, gene cysG (ECIAI39_3852), UniProt B7NMD7, EC 2.1.1.107, 1.3.1.76, 4.99.1.4
  uroporphyrinogen III + 2 S-adenosyl-L-methionine = precorrin-2 + 2 S-adenosyl-L-homocysteine + H(+) [RHEA:32459]
  precorrin-2 + NAD(+) = sirohydrochlorin + NADH + 2 H(+) [RHEA:15613]
  siroheme + 2 H(+) = sirohydrochlorin + Fe(2+) [RHEA:24360]
  Function: Multifunctional enzyme that catalyzes the SAM-dependent methylations of uroporphyrinogen III at position C-2 and C-7 to form precorrin-2 via precorrin-1. Then it catalyzes the NAD-dependent ring dehydrogenation of precorrin-2 to yield sirohydrochlorin. Finally, it catalyzes the ferrochelation of sirohydrochlorin to yield siroheme.
  Evidence for the pathway: by sequence model
